Pathway: steroid biosynthesis
Organism: Mus musculus (Mouse)

Class: Lipid metabolism

Member: 3 beta-hydroxysteroid dehydrogenase/Delta 5-->4-isomerase type 2, gene Hsd3b2, UniProt P26149, EC 1.1.1.145, 5.3.3.1
  a 3beta-hydroxy-Delta(5)-steroid + NAD(+) = a 3-oxo-Delta(5)-steroid + NADH + H(+) [RHEA:24076]
  a 3-oxo-Delta(5)-steroid = a 3-oxo-Delta(4)-steroid [RHEA:14709]
  pregnenolone + NAD(+) => pregn-5-ene-3,20-dione + NADH + H(+) [RHEA:43924]
  pregn-5-ene-3,20-dione => progesterone [RHEA:43928]
  3beta-hydroxyandrost-5-en-17-one + NAD(+) => androst-5-ene-3,17-dione + NADH + H(+) [RHEA:43932]
  androst-5-ene-3,17-dione => androst-4-ene-3,17-dione [RHEA:43936]
  Location: Endoplasmic reticulum membrane; Single-pass membrane protein. Mitochondrion membrane; Single-pass membrane protein
  Evidence for the pathway: by similarity
Member: 3 beta-hydroxysteroid dehydrogenase/Delta 5-->4-isomerase type 3, gene Hsd3b3, UniProt P26150, EC 1.1.1.145, 5.3.3.1
  a 3beta-hydroxy-Delta(5)-steroid + NAD(+) = a 3-oxo-Delta(5)-steroid + NADH + H(+) [RHEA:24076]
  a 3-oxo-Delta(5)-steroid = a 3-oxo-Delta(4)-steroid [RHEA:14709]
  Location: Endoplasmic reticulum membrane; Single-pass membrane protein. Mitochondrion membrane; Single-pass membrane protein
  Function: 3-beta-HSD is a bifunctional enzyme, that catalyzes the oxidative conversion of Delta(5)-ene-3-beta-hydroxy steroid, and the oxidative conversion of ketosteroids. The 3-beta-HSD enzymatic system plays a crucial role in the biosynthesis of all classes of hormonal steroids.
Member: 3 beta-hydroxysteroid dehydrogenase/Delta 5-->4-isomerase type 6, gene Hsd3b6, UniProt O35469, EC 1.1.1.-, 1.1.1.145, 5.3.3.1
  a 3beta-hydroxy-Delta(5)-steroid + NAD(+) = a 3-oxo-Delta(5)-steroid + NADH + H(+) [RHEA:24076]
  a 3-oxo-Delta(5)-steroid = a 3-oxo-Delta(4)-steroid [RHEA:14709]
  Location: Endoplasmic reticulum membrane; Single-pass membrane protein. Mitochondrion membrane; Single-pass membrane protein
  Function: 3-beta-HSD is a bifunctional enzyme, that catalyzes the oxidative conversion of Delta(5)-ene-3-beta-hydroxy steroid, and the oxidative conversion of ketosteroids. The 3-beta-HSD enzymatic system plays a crucial role in the biosynthesis of all classes of hormonal steroids. May be involved in local production of progesterone.
Member: 3 beta-hydroxysteroid dehydrogenase type 7, gene Hsd3b7, UniProt Q9EQC1, EC 1.1.1.-, 1.1.1.181
  7alpha-hydroxycholesterol + NAD(+) => 7alpha-hydroxycholest-4-en-3-one + NADH + H(+) [RHEA:11896] PMID:11067870
  7alpha,25-dihydroxycholesterol + NAD(+) => 7alpha,25-dihydroxy-4-cholesten-3-one + NADH + H(+) [RHEA:47156] PMID:11067870
  (25R)-cholest-5-en-3beta,7alpha,26-triol + NAD(+) => (25R)-7alpha,26-dihydroxycholest-4-en-3-one + NADH + H(+) [RHEA:47180] PMID:11067870
  (24S)-7alpha-dihydroxycholesterol + NAD(+) => (24S)-7alpha,24-dihydroxycholest-4-en-3-one + NADH + H(+) [RHEA:47200] PMID:11067870
  Location: Endoplasmic reticulum membrane; Multi-pass membrane protein
  Evidence for the pathway: experimental (PMID:11067870)
